1.A.137. The Ductin Channel Complex (Ductin) Family (TC 1.A.137)

Transporter Classification Database family. Class 1: Channels/Pores; subclass 1.A: α-Type Channels. 2 transport systems.

1.A.137.1.1  Ductin (vacuolar ATPase subunit c proteolipid)Animals (with ubiquitous homologues)Ductin of Drosophila melanogaster (P23380)
  Protein: Vha16-1 (P23380) - V-type proton ATPase 16 kDa proteolipid subunit c - Drosophila melanogaster (Fruit fly) - 4 TMS - Vacuole membrane / Multi-pass membrane protein
  PMIDs: 2147478, 7983150, 10731132, 12537572
  Pfam: PF00137

1.A.137.1.2  15 KDa mediatophore complex channel in synaptic vesicles for neurotransmitter (acetyl choline; dopamine; glutamate) release (Birman et al. 1990).
  Example: Mediatophore complex channel protein of Torpedo marmorata [Animals]
  Protein: Q03105 - V-type proton ATPase 16 kDa proteolipid subunit c - Torpedo marmorata (Marbled electric ray) - 4 TMS - Vacuole membrane / Multi-pass membrane protein